iEC1356_Bl21DE3: Aromatic Acid Breakdown
Organism: Escherichia coli BL21(DE3)
5 reactions and 8 genes.
The model file names no subsystems; reactions are grouped by the subsystem or pathway that their identifiers have in BiGG, VMH, KEGG or MetaCyc, so a group may be only a fragment of its pathway.

1. HPA monooxygenase (3HPAOX), EC 1.14.14.9, 1.14.13.3
   3 Hydroxyphenylacetic acid + H+ + NADH + O2 -> 3-4-Dihydroxyphenylacetate + H2O + NAD+  (cytosol)
   Genes: ECD_RS22280 and ECD_RS22285
   KEGG R03299; MetaNetX MNXR94899

2. 3 Nitrotyramine oxygen oxidoreductase deaminating  flavin containing   periplasm (3NTYROXDApp)
   3 Nitrotyramine + H2O + O2 -> 4 Hydroxy 3 Nitro Phenylacetaldehyde + Hydrogen peroxide + Ammonium  (periplasm)
   Genes: tynA
   Rhea 35107, 35108; MetaNetX MNXR94937

3. Aldehyde dehydrogenase  4 hydroxy 3 nitrophenylacetaldehyde  NAD (4H3NALDD)
   4 Hydroxy 3 Nitro Phenylacetaldehyde + H2O + NAD+ -> 4 Hydroxy 3 Nitro Phenylacetic acid + 2 H+ + NADH  (cytosol)
   Genes: ECD_RS07245
   Rhea 35151, 35153; MetaNetX MNXR95002

4. Aldehyde dehydrogenase  3 4 dihydroxyphenylacetaldehyde  NAD (34DHALDD), EC 1.2.1.5, 1.2.1.29, 1.2.1.3
   3,4-Dihydroxyphenylacetaldehyde + H2O + NAD+ -> 3-4-Dihydroxyphenylacetate + 2 H+ + NADH  (cytosol)
   Genes: ECD_RS07245
   KEGG R03300; MetaNetX MNXR94831

5. Phenylacetic acid transport via outer membrane porin (PACt1)
   Phenylacetic acid [extracellular space] <-> Phenylacetic acid [periplasm]
   Genes: ECD_RS01245 or ECD_RS04955 or ECD_RS07200 or ECD_RS11120
   MetaNetX MNXR102320